Pathway: coenzyme A biosynthesis
Organism: Chromohalobacter israelensis (strain ATCC BAA-138 / DSM 3043 / CIP 106854 / NCIMB 13768 / 1H11) (Chromohalobacter salexigens)

Class: Cofactor biosynthesis

Sub-pathway: CoA from (R)-pantothenate
Step 1 of 5: Type III pantothenate kinase, gene coaX (Csal_0407), UniProt Q1R0I9, EC 2.7.1.33
  (R)-pantothenate + ATP = (R)-4'-phosphopantothenate + ADP + H(+) [RHEA:16373]
  Cofactors: NH4(+), K(+)
  Location: Cytoplasm
  Function: Catalyzes the phosphorylation of pantothenate (Pan), the first step in CoA biosynthesis.
  Evidence for the pathway: by sequence model
Step 4 of 5: Phosphopantetheine adenylyltransferase, gene coaD (Csal_2935), UniProt Q1QTC8, EC 2.7.7.3
  (R)-4'-phosphopantetheine + ATP + H(+) = 3'-dephospho-CoA + diphosphate [RHEA:19801]
  Cofactors: Mg(2+)
  Location: Cytoplasm
  Evidence for the pathway: by sequence model
